APOD (apolipoprotein D)
Signalling relations curated in SPIKE. Organism: Homo sapiens.

- Interacts with: POLR2M (IP) [PMID 16169070]; STK24 (Y2H) [PMID 17145710, 17353931]; GCOM1 (Y2H) [PMID 16169070]; APOA2 (IP) [PMID 16189514]